Pathway figure: Current and Future Therapies for Immunogenic Cell Death and Related Molecules to Potentially Cure Primary Breast Cancer
Paper: Current and Future Therapies for Immunogenic Cell Death and Related Molecules to Potentially Cure Primary Breast Cancer. Ryungsa Kim, et al. Cancers (Basel). 2021 Oct;13(19):4756. PMC8507525, F3
Text mining of the figure suggests these Mus musculus genes: Tlr4, Hif1a, Sox9

Caption: The dual roles of DAMPs in antitumor immunity and tumor development in breast cancer cells. Anticancer agents induce an ER stress response and autophagy, which determines whether cells die or survive. When cells die, CRT in the ER lumen migrates to the tumor cell membrane, exposing the CRT/ERp57 complex as an “eat me” signal. This signal induces an antitumor immune response via ICD-mediated signals. CRT overexpression is associated with tumor progression and metastasis via the MAPK signaling pathway. Nuclear HMBG1 is released extracellularly to trigger inflammatory responses and is involved in tumor progression, metastasis, angiogenesis, drug resistance, and antitumor immunity in response to the tumor microenvironment and external stimuli. In TN breast cancer, cytoplasmic HMGB1 is associated with increased numbers of TILs, which are involved in antitumor immunity. ATP, which is secreted abundantly extracellularly, binds to P2X7 receptors on breast cancer cells and is involved in tumor migration and invasion. Extracellular ATP also triggers an inflammatory response and is involved in tumor migration, invasion, and chemotherapy resistance due to EMT. DAMPs, such as CRT, HMBG1, and ATP, in breast cancer cells play dual roles in tumor progression and antitumor immunity, depending on the magnitude and duration of external stimuli in the tumor microenvironment. Abbreviations: MAPK, mitogen-activated protein kinase; COX-2, cyclooxygenase 2; EMT, epithelial—mesenchymal transition; HIF, hypoxia inducible factor; SOX9, sex-determining region Y-box 9; JAK1, Janus kinase 1; TN, triple negative.
